HACL1 (2-hydroxyacyl-CoA lyase 1)
Signalling relations curated in SPIKE. Organism: Homo sapiens.

Interacts with: HACL1 (Y2H) [PMID 16189514]; HACL1 (Y2H) [PMID 16189514]; ZMYND19 (Y2H) [PMID 16189514, 17145710]